SCN2A
Organism: Homo sapiens
Protein name: Sodium channel protein type 2 subunit alpha

Ligands in cell-cell communication lists:
1. FGF11 (Fibroblast growth factor 11): listed by NicheNet v2
2. FGF12 (Fibroblast growth factor 12): listed by NicheNet v2
3. FGF13 (Fibroblast growth factor 13): listed by NicheNet v2
4. FGF14 (Fibroblast growth factor 14): listed by NicheNet v2
5. Phenytoin: listed by MetaLinksDB; metabolite inhibition; score 809
6. Propofol: listed by MetaLinksDB; metabolite inhibition; score 800